The vascular hypothesis of Alzheimer disease
Neurovascular Dysfunction and Faulty Amyloid β-Peptide Clearance in Alzheimer Disease. Abhay P. Sagare, et al. Cold Spring Harb Perspect Med. 2012 Oct;2(10):a011452. PMC3475405, F1

The vascular hypothesis of Alzheimer disease. Vascular risk factors (e.g., hypertension, diabetes, obesity, cardiac disease) and/or an initial vascular damage mediated by a cerebrovascular disorder (e.g., ischemia, stroke) lead to brain hypoperfusion (oligemia) and/or blood–brain barrier (BBB) dysfunction (hit 1), which is associated with a diminished brain capillary flow/hypoxia and accumulation of multiple neurotoxins in brain, respectively, that can impact neuronal function contributing to the development of neurodegenerative changes and cognitive decline (solid lines). In a parallel pathway, BBB dysfunction and hypoperfusion/hypoxia can reduce amyloid β peptide (Aβ) vascular clearance across the BBB and increase Aβ production from Aβ-precursor protein (APP), respectively, causing Aβ accumulation in brain (hit 2; dashed lines). Elevated Aβ levels lead to formation of neurotoxic Aβ oligomers, causing neuronal dysfunction, on the one hand, and self-aggregation, on the other, which leads to self-propagation of Aβ-mediated brain disorder and the development of cerebral β-amyloidosis. According to the vascular hypothesis, a pathogenic tau phosphorylation in neurons and the development of tau-related pathology including neurofibrillary tangles (not shown in the diagram) may be triggered independently or simultaneously by a hypoperfusion/hypoxia insult and/or direct Aβ neurotoxicity.
